Organism: Homo sapiens
Source: CORUM
Cell line: COS cells; lung
Purification: anti bait coimmunoprecipitation
Reference: PMID 8051105

Subunits (3):
- TGFB1 (transforming growth factor beta 1): Transforming growth factor beta-1 proprotein; 1 copies
- TGFBR1 (transforming growth factor beta receptor 1): TGF-beta receptor type-1; 2 copies
- TGFBR2 (transforming growth factor beta receptor 2): TGF-beta receptor type-2; 2 copies

Complex: TGFbetaRII-TGFbetaRI-TGFbeta1 complex
TGF-beta receptor I does not bind TGF-beta in the absence of TGF-beta receptor II.
Synonyms: TGF-beta receptor II-TGF-beta receptor I-TGF-beta1 complex
Functions: plasma membrane; transforming growth factor beta receptor signaling pathway
